Organism: Pasteurella multocida (strain Pm70)

Sub-pathway: XMP from IMP
Step 1 of 1: Inosine-5'-monophosphate dehydrogenase, gene guaB (PM0295), UniProt Q9L6B7, EC 1.1.1.205
  IMP + NAD(+) + H2O = XMP + NADH + H(+) [RHEA:11708]
  Cofactors: K(+)
  Regulation: Mycophenolic acid (MPA) is a non-competitive inhibitor that prevents formation of the closed enzyme conformation by binding to the same site as the amobile flap. In contrast, mizoribine monophosphate (MZP) is a competitive inhibitor that induces the closed conformation. MPA is a potent inhibitor of mammalian IMPDHs but a poor inhibitor of the bacterial enzymes. MZP is a more potent inhibitor of bacterial IMPDH.
  Function: Catalyzes the conversion of inosine 5'-phosphate (IMP) to xanthosine 5'-phosphate (XMP), the first committed and rate-limiting step in the de novo synthesis of guanine nucleotides, and therefore plays an important role in the regulation of cell growth.
  Evidence for the pathway: by sequence model

Pathway: XMP biosynthesis via de novo pathway (purine metabolism) in Pasteurella multocida (strain Pm70).
